Mechanism of hepatic insulin resistance and the key pathway of drug action
Pathogenesis and therapeutic approaches for non-alcoholic fatty liver disease. Hye-jin Yoon, et al. World J Hepatol. 2014 Nov 27;6(11):800-811. PMC4243154, Figure 1

Mechanism of hepatic insulin resistance and the key pathway of drug action. Delivery of FFAs to the liver and skeletal muscle is increased in insulin resistance conditions, and these are metabolized via mitochondrial β-oxidation. Consequently, hyperglycemia and increased hepatic FFA uptake reduce glucose uptake and oxidation in skeletal muscle. Diet and exercise are the main treatment strategies for this pathogenesis; insulin sensitizers and MUFA may contribute to reducing peripheral insulin resistance. Pioglitazone and fenofibrate act on β-oxidation of mitochondria and reduce hepatic steatosis. Accelerated β-oxidation also causes increased production of ROS. Vitamin E can reduce oxidative stress. Adipose tissue inflammation of the liver leads to inflammatory activation of hepatic Kupffer cells via classic response (M1) and produce inflammatory cytokines. This is also associated with decreased adiponectin levels and promotes hepatic steatohepatitis. Pentoxifylline inhibits TNF-α and alleviates steatohepatitis. Hyperglycemia caused by insulin resistance up-regulates lipogenic gene expression, such as SREBP-1c and ChREBP, and induces lipogenesis in hepatocytes. Cilostasol may inhibit SREBP-1c. FFA: Free fatty acid; TG: Triglyceride; CPT-I: Carnitine palmitoyltransferase-I; ACC: Acetyl-CoA carboxylase; ATGL: Adipose triglyceride lipase; ChREBP: Carbohydrate responsive element binding protein; SREBP-1c: Sterol regulatory element binding protein-1c; TCA: Tricarboxylic acid; ROS: Reactive oxygen species; IRS: Insulin receptor substrate; DAG: Diacylglycerol; G-6-P: Glucose 6-phosphate; TNF-α: Tumor necrosis factor- α; MUFA: Monosaturated fatty acids; M1: Kupffer cells activated via classic pathway.
